YRR1 (SGD:S000005688)
Organism: Saccharomyces cerevisiae S288C
Type: Gene Ontology causal activity model

Annotated activities:
- YRR1 has DNA-binding transcription factor activity, RNA polymerase II-specific [direct assay: PMID 10052137]
- YRR1 has RNA polymerase II cis-regulatory region sequence-specific DNA binding [direct assay: PMID 11909958]
- YRR1 acts in regulation of transcription by RNA polymerase II (input YRR1) [mutant phenotype: PMID 9767597]
- YRR1 acts in positive regulation of transcription by RNA polymerase II [direct assay: PMID 11134057]
- YRR1 acts in regulation of transcription by RNA polymerase II (part of cellular response to oxidative stress) [genetic interaction, mutant phenotype: PMID 9767597]
- YRR1 has sequence-specific DNA binding [high throughput direct assay: PMID 19111667]
- YRR1 has zinc ion binding [automatically integrated combinatorial: PMID 30358795]
Other statements:
- YRR1 (located in cytoplasm) [high throughput direct assay: PMID 14562095]
- YRR1 (located in nucleus) [high throughput direct assay: PMID 14562095]